D-serine(in) + L-glutamine(out) + Na(+)(out) = D-serine(out) + L-glutamine(in) + Na(+)(in)
Rhea reaction RHEA:75307

Left side:
- D-serine [D-serine zwitterion] (inside): CHEBI:35247; formula C3H7NO3, charge 0; SMILES [NH3+][C@H](CO)C(=O)[O-]
- L-glutamine [L-glutamine zwitterion] (outside): CHEBI:58359; formula C5H10N2O3, charge 0; SMILES NC(=O)CC[C@H]([NH3+])C(=O)[O-]
- Na(+) [sodium(1+)] (outside): CHEBI:29101; formula Na, charge 1; SMILES [Na+]
Right side:
- D-serine [D-serine zwitterion] (outside): CHEBI:35247; formula C3H7NO3, charge 0; SMILES [NH3+][C@H](CO)C(=O)[O-]
- L-glutamine [L-glutamine zwitterion] (inside): CHEBI:58359; formula C5H10N2O3, charge 0; SMILES NC(=O)CC[C@H]([NH3+])C(=O)[O-]
- Na(+) [sodium(1+)] (inside): CHEBI:29101; formula Na, charge 1; SMILES [Na+]
Reaction SMILES (left to right): [NH3+][C@H](CO)C(=O)[O-].NC(=O)CC[C@H]([NH3+])C(=O)[O-].[Na+]>>[NH3+][C@H](CO)C(=O)[O-].NC(=O)CC[C@H]([NH3+])C(=O)[O-].[Na+]
Status: approved, transport across a membrane, chemically balanced.

Enzymes curated in Swiss-Prot (6 proteins, 6 organisms):
- Homo sapiens (Human): SLC1A5, Neutral amino acid transporter B(0) (Q15758; experimental; PMID:17094966, PMID:27272177)
- Bos taurus (Bovine): SLC1A5, Neutral amino acid transporter B(0) (Q95JC7; by similarity)
- Macaca fascicularis (Crab-eating macaque) (Cynomolgus monkey): SLC1A5, Neutral amino acid transporter B(0) (Q4R8W8; by similarity)
- Mus musculus (Mouse): Slc1a5, Neutral amino acid transporter B(0) (P51912; by similarity)
- Oryctolagus cuniculus (Rabbit): SLC1A5, Neutral amino acid transporter B(0) (O19105; by similarity)
- Rattus norvegicus (Rat): Slc1a5, Neutral amino acid transporter B(0) (D3ZJ25; by similarity)

Literature: PMID:17094966
